# plk1

Organism: Xenopus laevis
Source: iPTMnet
Note: the organism is that of the substrates

Substrates (phosphorylation sites) (2):
- plk1.S (polo like kinase 1 S homeolog): S260 (UniProt); S326 (UniProt); PMID 11994303
- tpx2.L (TPX2, microtubule-associated L homeolog): S204 (UniProt); PMID 19556869
